Multistep synthesis pathway leading to the formation of wyosine (imG) and methylwyosine (mimG) via 3-methylguanosine intermediate
Biochemical Pathways Leading to the Formation of Wyosine Derivatives in tRNA of Archaea. Jaunius Urbonavičius, et al. Biomolecules. 2020 Dec;10(12):1627. PMC7761594, S4

Automatic matches of the figure's words to Mus musculus gene names (unchecked): Nme2, ac, oh
